Reactions recorded in ECMDB (Escherichia coli K-12 MG1655)

PS(19:iso/16:0) + Hydrogen ion => PE(19:iso/16:0) + Carbon dioxide (PW_R005030)
Water + alpha-Lactose => D-Galactose + D-Glucose (PMID 21988831)
PS(19:iso/16:1(9Z)) + Hydrogen ion => PE(19:iso/16:1(9Z)) + Carbon dioxide (PW_R005032)
PS(19:iso/18:1(9Z)) + Hydrogen ion => PE(19:iso/18:1(9Z)) + Carbon dioxide (PW_R005106)
PS(17:0cycw7c/17:0cycw7c) + Hydrogen ion => PE(17:0cycw7c/17:0cycw7c) + Carbon dioxide (PW_R005209)
PS(19:0cycv8c/14:0) + Hydrogen ion => PE(19:0cycv8c/14:0) + Carbon dioxide (PW_R005223)
PS(19:0cycv8c/16:0) + Hydrogen ion => PE(19:0cycv8c/16:0) + Carbon dioxide (PW_R005228)
PS(17:0cycw7c/19:0cycv8c) + Hydrogen ion => PE(17:0cycw7c/19:0cycv8c) + Carbon dioxide (PW_R005239)
PS(19:0cycv8c/16:1(9Z)) + Hydrogen ion => PE(19:0cycv8c/16:1(9Z)) + Carbon dioxide (PW_R005243)
PS(17:0cycw7c/16:1(9Z)) + Hydrogen ion => PE(17:0cycw7c/16:1(9Z)) + Carbon dioxide (PW_R005250)
PS(19:0cycv8c/17:0cycw7c) + Hydrogen ion => PE(19:0cycv8c/17:0cycw7c) + Carbon dioxide (PW_R005253)
3-(3-Hydroxyphenyl)propanoic acid + Hydrogen ion + NADH + Oxygen => 3-(2,3-Dihydroxyphenyl)propionic acid + Water + NAD (R06786; PMID 21988831)
PS(19:0cycv8c/19:0cycv8c) + Hydrogen ion => PE(19:0cycv8c/19:0cycv8c) + Carbon dioxide (PW_R005266)
PS(17:0cycw7c/18:1(9Z)) + Hydrogen ion => PE(17:0cycw7c/18:1(9Z)) + Carbon dioxide (PW_R005276)
CDP-DG(16:0/16:0) + Glycerol 3-phosphate => Cytidine monophosphate + Hydrogen ion + PGP(16:0/16:0) (PW_R003600)
Glycerol 3-phosphate + CDP-DG(16:0/16:1(9Z)) => Hydrogen ion + PGP(16:0/16:1(9Z)) + Cytidine monophosphate (PW_R003604)
CDP-DG(16:0/18:1(11Z)) + Glycerol 3-phosphate => Cytidine monophosphate + Hydrogen ion + PGP(16:0/18:1(11Z)) (PW_R003611)
CDP-DG(16:1(9Z)/16:0) + Glycerol 3-phosphate => Cytidine monophosphate + Hydrogen ion + PGP(16:1(9Z)/16:0) (PW_R003621)
CDP-DG(18:1(11Z)/16:0) + Glycerol 3-phosphate => Cytidine monophosphate + Hydrogen ion + PGP(18:1(11Z)/16:0) (PW_R003648)
Glycerol 3-phosphate + CDP-1,2-Dioctadecanoylglycerol => Hydrogen ion + Cytidine monophosphate + PGP(18:0/18:0) (PW_R003739)
CDP-DG(18:1(11Z)/22:6(4Z,7Z,10Z,13Z,16Z,19Z)) + Glycerol 3-phosphate => PGP(18:2(9Z,12Z)/18:2(9Z,12Z)) + Hydrogen ion + Cytidine monophosphate (PW_R003809)
3-Hydroxycinnamic acid + Hydrogen ion + NADH + Oxygen => Trans-2,3-Dihydroxycinnamate + Water + NAD (R06787; PMID 22102590, 21988831)
CDP-DG(19:1(9Z)/18:1(9Z)) + Glycerol 3-phosphate => Hydrogen ion + Cytidine monophosphate + PGP(18:1(9Z)/18:1(9Z)) (PW_R003821)
CDP-DG(18:1(9Z)/18:0) + Glycerol 3-phosphate => Hydrogen ion + Cytidine monophosphate + PGP(18:1(9Z)/18:1(9Z)) (PW_R003829)
CDP-DG(19:1(9Z)/18:1(9Z)) + Glycerol 3-phosphate => PGP(16:0/16:0) + Cytidine monophosphate + Hydrogen ion (PW_R004060)
CDP-DG(19:1(9Z)/18:1(9Z)) + L-Serine => PS(18:0/14:0) + Cytidine monophosphate + Hydrogen ion (PW_R004066)
CDP-DG(19:1(9Z)/18:1(9Z)) + Glycerol 3-phosphate => PGP(16:0/18:0) + Cytidine monophosphate + Hydrogen ion (PW_R004104)
CDP-DG(19:1(9Z)/18:1(9Z)) + Glycerol 3-phosphate => PGP(14:0/14:0) + Cytidine monophosphate + Hydrogen ion (PW_R004154)
2 CDP-DG(18:1(9Z)/19:0cycv8c) + Glycerol 3-phosphate => 2 PGP(18:1(9Z)/19:0cycv8c) + Cytidine monophosphate + Hydrogen ion (PW_R005212)
2 CDP-DG(19:0cycv8c/15:0cyclo) + Glycerol 3-phosphate => 2 PGP(19:0cycv8c/15:0cyclo) + Cytidine monophosphate + Hydrogen ion (PW_R005219)
2 CDP-DG(19:0cycv8c/16:0) + Glycerol 3-phosphate => 2 PGP(19:0cycv8c/16:0) + Cytidine monophosphate + Hydrogen ion (PW_R005236)
2 CDP-DG(19:0cycv8c/16:1(9Z)) + Glycerol 3-phosphate => 2 PGP(19:0cycv8c/16:1(9Z)) + Cytidine monophosphate + Hydrogen ion (PW_R005248)
3-(2,3-Dihydroxyphenyl)propionic acid + Oxygen => Hydrogen ion + 2-Hydroxy-6-ketononadienedicarboxylate (R04376; PMID 21988831)
2 CDP-DG(14:0/17:0cycw7c) + Glycerol 3-phosphate => 2 PGP(14:0/17:0cycw7c) + Cytidine monophosphate + Hydrogen ion (PW_R005257)
2 CDP-DG(19:0cycv8c/18:1(9Z)) + Glycerol 3-phosphate => 2 PGP(19:0cycv8c/18:1(9Z)) + Cytidine monophosphate + Hydrogen ion (PW_R005262)
2 CDP-DG(14:0/16:0) + Glycerol 3-phosphate => 2 PGP(14:0/16:0) + Cytidine monophosphate + Hydrogen ion (PW_R005269)
2 CDP-DG(19:0cycv8c/14:0) + Glycerol 3-phosphate => 2 PGP(19:0cycv8c/14:0) + Cytidine monophosphate + Hydrogen ion (PW_R005273)
Water + PGP(16:0/16:1(9Z)) => Phosphate + PG(16:0/16:1(9Z)) (PW_R003605)
Water + PGP(16:0/18:1(11Z)) => Phosphate + PG(16:0/18:1(11Z)) (PW_R003612)
PGP(16:1(9Z)/16:0) + Water => PG(16:1(9Z)/16:0) + Phosphate (PW_R003622)
Trans-2,3-Dihydroxycinnamate + Oxygen => Hydrogen ion + 2-Hydroxy-6-ketononatrienedioate (R06788; PMID 22102590, 21988831)
Water + PGP(16:1(9Z)/18:1(11Z)) => Phosphate + PG(16:1(9Z)/18:1(11Z)) (PW_R003630)
PGP(18:1(11Z)/16:0) + Water => PG(18:1(11Z)/16:0) + Phosphate (PW_R003649)
PGP(18:0/18:0) + Water => Phosphate + PG(18:0/18:0) (PW_R003741)
PGP(18:2(9Z,12Z)/18:2(9Z,12Z)) + Water => Phosphate + PG(18:2(9Z,12Z)/18:2(9Z,12Z)) (PW_R003808)
PGP(18:1(9Z)/18:1(9Z)) + Water => Phosphate + PG(18:1(9Z)/18:1(9Z)) (PW_R003823)
PGP(14:0/14:0) + Water => Phosphate + PG(14:0(3-OH)/15:0) (PW_R003854)
PGP(14:0/14:0) + Water => Phosphate + PG(14:0/16:0) (PW_R003864)
Water + 2-Hydroxy-6-ketononadienedicarboxylate => Hydrogen ion + 2-Hydroxy-2,4-pentadienoate + Succinic acid (R02603; PMID 21988831)
PGP(16:0/16:0) + Water => PG(15:0/16:1) + Phosphate (PW_R003913)
Water + PGP(14:0/14:0) => Phosphate + PG(15:0/14:0(3-OH)) (PW_R003916)
PGP(16:0/16:0) + Water + PGP(15:0/17:0cycw7c) => PG(15:0/17:0cycw7c) + Phosphate (PW_R003939)
Water + PGP(16:1(9Z)/18:1(9Z)) => Phosphate + PG(15:0/19:iso) (PW_R003945)
PGP(14:0/14:0) + Water + PGP(15:0cyclo/14:0(3-OH)) => PG(15:0cyclo/14:0(3-OH)) + Phosphate (PW_R004009)
Water + PGP(16:1(9Z)/18:1(11Z)) => Phosphate + PG(17:0/17:0) (PW_R004023)
PGP(18:1(9Z)/18:1(9Z)) + Water => PG(17:0/19:0) + Phosphate (PW_R004025)
PGP(16:0/16:0) + Water => PG(16:0/17:0) + Phosphate (PW_R004075)
PGP(16:0/22:5(7Z,10Z,13Z,16Z,19Z)) + Water => PG(19:0cycv8c/19:iso) + Phosphate (PW_R004076)
PGP(16:0/18:0) + Water => PG(16:0/18:0) + Phosphate (PW_R004100)
Water + 2-Hydroxy-6-ketononatrienedioate => Fumaric acid + Hydrogen ion + 2-Hydroxy-2,4-pentadienoate (R06789; PMID 21988831)